Chlorpyrifos
Gadus morhua, Comparative Toxicogenomics Database, MeSH D004390

Interactions in context:
- [Ethinyl Estradiol co-treated with Chlorpyrifos co-treated with Diethylhexyl Phthalate co-treated with perfluorooctanoic acid] results in decreased expression of CYP24A1 mRNA (PMID 27388235)
- [Ethinyl Estradiol co-treated with Chlorpyrifos co-treated with Diethylhexyl Phthalate co-treated with perfluorooctanoic acid] results in increased expression of FABP1 mRNA (PMID 27388235)
- [Ethinyl Estradiol co-treated with Chlorpyrifos co-treated with Diethylhexyl Phthalate co-treated with perfluorooctanoic acid] results in decreased expression of HMGCRA mRNA (PMID 27388235)
